AMZ2 (Homo sapiens): relations recorded in Comparative Toxicogenomics Database
Pathway Commons computed the links between genes from records about chemicals. Many just mean that two genes share a chemical or a treatment in the cited papers.

AMZ2 has its state changed by AQP7 [PMID 11972053, 32406909]; AQP9 [PMID 11972053, 19341753, 32406909]; AS3MT [PMID 28537708, 32406909]; CTSL [PMID 23968587, 32406909]; GSTO1 [PMID 16930657, 32406909]; PNP [PMID 12928150, 19248796, 32406909]; SLCO1B1 [PMID 16479312, 32406909].
AMZ2 is affected by CGP 52608 [PMID 28238834]; acrolein [PMID 32699268]; aflatoxin B1 [PMID 21641981, 22100608, 27153756]; alpha-pinene [PMID 32699268]; arsenite(3-) [PMID 32406909]; azoxystrobin [PMID 33512557]; benzo[a]pyrene [PMID 30157460]; benzo[e]pyrene [PMID 30157460]; bisphenol A [PMID 25181051, 30816183, 32528016, 34947998, 36232920]; cisplatin [PMID 27392435]; copper(II) sulfate [PMID 19549813]; cyclosporin A [PMID 20106945, 25562108]; diazinon [PMID 22964155]; ethyl methanesulfonate [PMID 23649840]; methapyrilene [PMID 30157460]; methyl methanesulfonate [PMID 23649840]; ozone [PMID 32699268]; paracetamol [PMID 22230336]; rotenone [PMID 33512557]; tungsten molecular entity [PMID 28666766]; valproic acid [PMID 23179753, 25979313]; volatile organic compound [PMID 32699268].
AMZ2 is in a complex with G3BP1; RORA.